bcaa
Metabolism Regulation Maps. Organism: Homo sapiens.

Reactions and influences:
- leucine [CYTOSOL] => leucine [MITOCHONDRION] (catalysed by SLC25A44)
- leucine [MITOCHONDRION] + alpha-ketoglutarate [MITOCHONDRION] => alpha-ketoisocaproate [MITOCHONDRION] + glutamate [MITOCHONDRION] (catalysed by BCAT2 [MITOCHONDRION])
- alpha-ketoisocaproate [MITOCHONDRION] + CoA [MITOCHONDRION] + NAD+ [MITOCHONDRION] => isovaleryl-CoA [MITOCHONDRION] + CO2 [MITOCHONDRION] + NADH [MITOCHONDRION] (catalysed by BCKDHA:BCKDHB:DBT:DLD [MITOCHONDRION])
- BCKDHA:BCKDHB:DBT:DLD [MITOCHONDRION] => BCKDHA {phosphorylated}:BCKDHB:DBT:DLD [MITOCHONDRION] (inhibited by alpha-keto-beta-methylvalerate [MITOCHONDRION], alpha-ketoisovalerate [MITOCHONDRION], alpha-ketoisocaproate [MITOCHONDRION]; catalysed by BCKDK [MITOCHONDRION])
- BCKDHA {phosphorylated}:BCKDHB:DBT:DLD [MITOCHONDRION] => BCKDHA:BCKDHB:DBT:DLD [MITOCHONDRION] (stimulated by alpha-ketoisocaproate [MITOCHONDRION]; catalysed by PPM1K:Mn2+ [MITOCHONDRION])
- alpha-keto-beta-methylvalerate [MITOCHONDRION] + CoA [MITOCHONDRION] + NAD+ [MITOCHONDRION] => 2-methylbutyryl-CoA [MITOCHONDRION] + CO2 [MITOCHONDRION] + NADH [MITOCHONDRION] (catalysed by BCKDHA:BCKDHB:DBT:DLD [MITOCHONDRION])
- alpha-ketoisovalerate [MITOCHONDRION] + CoA [MITOCHONDRION] + NAD+ [MITOCHONDRION] => isobutyryl-CoA [MITOCHONDRION] + CO2 [MITOCHONDRION] + NADH [MITOCHONDRION] (catalysed by BCKDHA:BCKDHB:DBT:DLD [MITOCHONDRION])
- isoleucine [CYTOSOL] => isoleucine [MITOCHONDRION] (catalysed by SLC25A44)
- isoleucine [MITOCHONDRION] + alpha-ketoglutarate [MITOCHONDRION] => alpha-keto-beta-methylvalerate [MITOCHONDRION] + glutamate [MITOCHONDRION] (catalysed by BCAT2 [MITOCHONDRION])
- valine [CYTOSOL] => valine [MITOCHONDRION] (catalysed by SLC25A44)
- valine [MITOCHONDRION] + alpha-ketoglutarate [MITOCHONDRION] => alpha-ketoisovalerate [MITOCHONDRION] + glutamate [MITOCHONDRION] (catalysed by BCAT2 [MITOCHONDRION])

Genes: BCKDHA, BCKDHB, DBT, DLD, PPM1K, BCAT2, BCKDK, SLC25A44

Small molecules and drugs: Mn2+, leucine, isoleucine, valine, alpha-ketoglutarate, glutamate, alpha-ketoisocaproate, CoA, NAD+, CO2, NADH, isovaleryl-CoA, 2-methylbutyryl-CoA, alpha-keto-beta-methylvalerate, isobutyryl-CoA, alpha-ketoisovalerate